Heme O biosynthesis in Staphylococcus aureus (strain USA300)

Class: Porphyrin-containing compound metabolism

Sub-pathway: heme O from protoheme
Step 1 of 1: Protoheme IX farnesyltransferase, gene ctaB (SAUSA300_1016), UniProt Q2FHW4, EC 2.5.1.141
  heme b + (2E,6E)-farnesyl diphosphate + H2O = Fe(II)-heme o + diphosphate [RHEA:28070]
  Location: Cell membrane; Multi-pass membrane protein
  Evidence for the pathway: by sequence model
